cellular response to copper ion starvation (GO:0035874)
Organism: Schizosaccharomyces pombe
Type: Gene Ontology causal activity model

Steps, upstream to downstream:
1. copper ion sensor activity, enabled by cuf1 [experimental: PMID 12578838]
   occurs in: nucleus [PMID 16467469]
   part of: cellular response to copper ion [PMID 12578838]
   directly negatively regulates (-) step 4 (cuf1 DNA-binding transcription activator activity, RNA polymerase II-specific)
   provides input for step 2 (crm1 nuclear export signal receptor activity) [experimental: PMID 12578838]
2. nuclear export signal receptor activity, enabled by crm1 [mutant phenotype: PMID 17384198]
   occurs in: cytosol [PMID 16823372]
   part of: protein export from nucleus (part of cellular response to copper ion) [PMID 17384198]
   indirectly negatively regulates (-) step 4 (cuf1 DNA-binding transcription activator activity, RNA polymerase II-specific) [mutant phenotype: PMID 17384198]
   is constitutively upstream of step 3 (cuf1 DNA-binding transcription activator activity, RNA polymerase II-specific) [mutant phenotype: PMID 17384198]
3. DNA-binding transcription activator activity, RNA polymerase II-specific, enabled by cuf1 [direct assay, mutant phenotype: PMID 12578838, PMID 24569997]
   occurs in: cytoplasm [PMID 16467469, PMID 17384198]
4. DNA-binding transcription activator activity, RNA polymerase II-specific, enabled by cuf1 [direct assay, mutant phenotype: PMID 12578838, PMID 24569997]
   occurs in: nucleus [PMID 10593913, PMID 16467469, PMID 16823372, PMID 17384198]
   part of: positive regulation of transcription by RNA polymerase II (part of cellular response to copper ion starvation) [PMID 10593913, PMID 11274192, PMID 12244050]
   indirectly positively regulates (+) step 12 (copper ion transmembrane transporter complex copper ion transmembrane transporter activity) [experimental: PMID 12578838]; step 5 (ctr6 copper ion transmembrane transporter activity) [direct assay, mutant phenotype: PMID 12578838, PMID 24569997]
5. copper ion transmembrane transporter activity, enabled by ctr6 [mutant phenotype: PMID 12244050]
   occurs in: fungal-type vacuole membrane [GO_REF:0000033, PMID 12244050, PMID 24569997, PMID 28572514]
   output: copper(1+) (located in cytosol) [PMID 12244050]
   part of: copper ion export from vacuole (part of cellular response to copper ion starvation) [PMID 12244050]
6. copper chaperone activity, enabled by atx1 [direct assay: PMID 18723604]
   input: copper(1+) (located in cytosol) [PMID 18723604]
   occurs in: cytosol [GO_REF:0000033, PMID 16823372]
   part of: copper ion transport [GO_REF:0000033]
   is constitutively upstream of step 7 (cao1 primary methylamine oxidase activity) [direct assay: PMID 18723604]
   provides input for step 8 (ccc2 P-type monovalent copper transporter activity) [direct assay: PMID 18723604]
7. primary methylamine oxidase activity, enabled by cao1 [direct assay: PMID 16946276, PMID 18723604, PMID 21828039]
   occurs in: cytosol [PMID 16823372]
   part of: amine catabolic process [PMID 16946276]
8. P-type monovalent copper transporter activity, enabled by ccc2 [biological aspect of ancestor, evidence: GO_REF:0000003, GO_REF:0000033, GO_REF:0000116]
   occurs in: Golgi membrane [GO_REF:0000024]
   output: copper(1+) (located in Golgi apparatus) [GO_REF:0000003, GO_REF:0000033, GO_REF:0000116]
   is constitutively upstream of step 11 (fio1 ferroxidase activity) [biological aspect of ancestor, evidence: GO_REF:0000003, GO_REF:0000033, GO_REF:0000116]
9. copper ion transmembrane transporter activity, enabled by mir1 [sequence orthology: GO_REF:0000024]
   copper(1+) (located in cytosol) => copper(1+) (located in mitochondrial matrix) [GO_REF:0000024, PMID 18723604]
   occurs in: mitochondrial inner membrane [GO_REF:0000033]
   part of: copper ion transmembrane transport [PMID 33591272]
10. superoxide dismutase copper chaperone activity, enabled by ccs1 [direct assay, mutant phenotype: PMID 15107426]
   input: copper(1+) (located in cytosol) [PMID 18723604]; sod1
   occurs in: cytosol [PMID 16823372]
   part of: protein maturation [PMID 15107426]
11. ferroxidase activity, enabled by fio1 [mutant phenotype: PMID 8995275]
12. copper ion transmembrane transporter activity, enabled by copper ion transmembrane transporter complex (made of ctr4, ctr5) [mutant phenotype: PMID 11274192]
   copper(1+) (located in extracellular region) => copper(1+) (located in cytosol) [PMID 11274192]
   occurs in: plasma membrane [PMID 10593913]
   part of: copper ion import across plasma membrane (part of cellular response to copper ion starvation) [PMID 10593913]

Gene products: atx1, cao1, ccc2, ccs1, crm1, ctr4, ctr5, ctr6, cuf1, fio1, mir1, sod1